Type: small molecule
Organism: Homo sapiens

Curated causal relations that act on it:
1. ODC1 (Ornithine decarboxylase) up-regulates the quantity of [this small molecule] by chemical modification.
  Evidence (PMID 14617280; Homo sapiens): Arginase generates ornithine, an aminoacid that can be further metabolized to proline via ornithine aminotransferase and to polyamines via ornithine decarboxylase (ODC)

Regulated entity: putrescine
Identifier: CHEBI:17148